Glycan: (Gal)2 (GalNAc)1 (Glc)1 (Cer)1
KEGG glycan G10261

Properties:
* Mass: 689.6 (Cer)
* Composition: (Gal)2 (GalNAc)1 (Glc)1 (Cer)1

Cross-references:
* CCSD
* GlyTouCan: G24499XE
* JCGGDB: JCGG-STR030203
